PROPEP1
Organism: Arabidopsis thaliana
Protein name: Precursor of elicitor peptide 1

Receptors in cell-cell communication lists:
- PEPR1 (Leucine-rich repeat receptor-like protein kinase PEPR1): listed by PlantPhoneDB; from literature
- PEPR2 (Leucine-rich repeat receptor-like protein kinase PEPR2): listed by PlantPhoneDB; from literature